sodium arsenite (part 20 of 23)
Mus musculus, Comparative Toxicogenomics Database, MeSH C017947

- sodium arsenite results in increased negative regulation of superoxide dismutase activity, in Thymus Gland, Thymocytes, Cells, Cultured (PMID 39096306)
- epigallocatechin gallate inhibits the reaction [sodium arsenite results in increased negative regulation of T cell differentiation in thymus], in Thymus Gland, Thymocytes (PMID 28365685)
- sodium arsenite results in increased negative regulation of T cell differentiation in thymus, in Thymus Gland, Thymocytes (PMID 28365685)
- sodium arsenite results in increased negative regulation of T-helper 17 cell differentiation, in Lung (PMID 28843991)
- sodium arsenite results in increased negative regulation of T-helper 1 cell differentiation, in Lung (PMID 28843991)
- epigallocatechin gallate inhibits the reaction [sodium arsenite results in increased negative regulation of T-helper cell differentiation], in Thymus Gland, Thymocytes (PMID 28365685)
- sodium arsenite results in increased negative regulation of T-helper cell differentiation, in Thymus Gland, Thymocytes (PMID 28365685)
- sodium arsenite results in increased negative regulation of translation, in Embryo, Mammalian, Fibroblasts (PMID 24898249)
- sodium arsenite results in increased negative regulation of translation in response to stress, in NIH 3T3 Cells (PMID 25409157)
- sodium arsenite results in increased negative regulation of translation in response to stress, in Neural Stem Cells, Cell Line, Tumor, Hybrid Cells (PMID 24231679)
- [sodium arsenite results in increased negative regulation of translation in response to stress] which results in decreased expression of GRIA2 protein, in Neural Stem Cells, Cell Line, Tumor, Hybrid Cells (PMID 24231679)
- sodium arsenite results in increased negative regulation of triglyceride biosynthetic process, in Blood, Serum (PMID 38906090)
- Selenomethionine inhibits the reaction [sodium arsenite affects negative regulation of type II interferon production], in Spleen, Lymphocytes, Cells, Cultured (PMID 24218229)
- sodium arsenite affects negative regulation of type II interferon production, in Spleen, Lymphocytes, Cells, Cultured (PMID 24218229)
- sodium arsenite affects negative regulation of tyrosine phosphorylation of STAT protein, in Embryonic Stem Cells, Cell Line (PMID 23143138)
- sodium arsenite results in increased negative regulation of tyrosine phosphorylation of STAT protein, in Bone Marrow, Precursor Cells, B-Lymphoid, Cell Line (PMID 26518055)
- sodium arsenite results in increased negative regulation of wound healing, in Body Regions (PMID 38396835)
- sodium arsenite results in decreased neural crest cell fate specification, in Embryo, Mammalian, Stem Cells, Cells, Cultured (PMID 26024302)
- sodium arsenite results in decreased neural tube development, in Embryo, Mammalian, Neural Tube (PMID 38387523)
- sodium arsenite results in decreased neuron differentiation, in Embryonic Stem Cells (PMID 22131109, 27158593)
- sodium arsenite results in decreased neuron differentiation, in Embryo, Mammalian, Fibroblasts, Cell Line (PMID 22131109)
- [sodium arsenite results in increased abundance of Arsenic] which affects neutrophil homeostasis, in Intestine, Small, Neutrophils (PMID 38310360)
- Catechin inhibits the reaction [[sodium arsenite affects nitric oxide metabolic process] which results in increased abundance of Nitric Oxide], in Liver (PMID 39182636)
- Chlorogenic Acid inhibits the reaction [[sodium arsenite affects nitric oxide metabolic process] which results in increased abundance of Nitric Oxide], in Testis (PMID 33242462)
- Minocycline inhibits the reaction [[[sodium arsenite results in increased abundance of Arsenic] which affects nitric oxide metabolic process] which results in increased secretion of Nitric Oxide], in Brain, Microglia (PMID 35351628)
- protocatechuic acid inhibits the reaction [[sodium arsenite affects nitric oxide metabolic process] which results in increased abundance of Nitric Oxide], in Cerebral Cortex (PMID 33497687)
- sodium arsenite affects nitric oxide metabolic process, in Testis (PMID 33242462)
- sodium arsenite affects nitric oxide metabolic process, in Cerebral Cortex (PMID 33497687)
- sodium arsenite affects nitric oxide metabolic process, in Liver (PMID 39182636)
- [sodium arsenite affects nitric oxide metabolic process] which results in decreased abundance of Nitric Oxide, in Serum (PMID 38101599)
- [sodium arsenite affects nitric oxide metabolic process] which results in increased abundance of Nitric Oxide, in Testis (PMID 33242462)
- [sodium arsenite affects nitric oxide metabolic process] which results in increased abundance of Nitric Oxide, in Cerebral Cortex (PMID 33497687)
- [sodium arsenite affects nitric oxide metabolic process] which results in increased abundance of Nitric Oxide, in Liver (PMID 39182636)
- [sodium arsenite results in increased abundance of Arsenic] which affects nitric oxide metabolic process, in Brain, Microglia (PMID 35351628, 35777461)
- [[sodium arsenite results in increased abundance of Arsenic] which affects nitric oxide metabolic process] which results in increased abundance of Nitric Oxide, in Brain, Microglia (PMID 35777461)
- [[sodium arsenite results in increased abundance of Arsenic] which affects nitric oxide metabolic process] which results in increased secretion of Nitric Oxide, in Brain, Microglia (PMID 35351628)
- sodium arsenite results in decreased nucleotide-excision repair, in Keratinocytes, Cells, Cultured (PMID 28237621)
- Glutathione inhibits the reaction [[sodium arsenite results in increased abundance of Arsenic] which results in decreased nucleus organization], in Liver (PMID 36689145)
- salvin inhibits the reaction [sodium arsenite results in decreased nucleus organization], in Hepatocytes, Cells, Cultured (PMID 29854073)
- sodium arsenite results in decreased nucleus organization, in Hepatocytes, Cells, Cultured (PMID 29854073)
- [sodium arsenite results in increased abundance of Arsenic] which results in decreased nucleus organization, in Liver (PMID 36689145)
- sodium arsenite affects ornithine decarboxylase inhibitor activity, in Cell Line, Tumor (PMID 2719637)
- Acetylcysteine affects the reaction [sodium arsenite affects the reaction [NFE2L2 protein affects the reaction [[CSF1R protein co-treated with TNFSF11 protein] results in increased osteoclast differentiation]]], in Bone Marrow, Macrophages, Cells, Cultured (PMID 30742845)
- Acetylcysteine inhibits the reaction [sodium arsenite promotes the reaction [[CSF1R protein co-treated with TNFSF11 protein] results in increased osteoclast differentiation]], in Bone Marrow, Macrophages, Cells, Cultured (PMID 30742845)
- Dimethyl Fumarate inhibits the reaction [[sodium arsenite co-treated with CSF1R protein co-treated with TNFSF11 protein] results in increased osteoclast differentiation], in RAW 264.7 Cells (PMID 30742845)
- NFE2L2 protein affects the reaction [sodium arsenite promotes the reaction [[CSF1R protein co-treated with TNFSF11 protein] results in increased osteoclast differentiation]], in RAW 264.7 Cells (PMID 30742845)
- NFE2L2 protein affects the reaction [sodium arsenite promotes the reaction [[CSF1R protein co-treated with TNFSF11 protein] results in increased osteoclast differentiation]], in Bone Marrow, Macrophages, Cells, Cultured (PMID 30742845)
- [NFE2L2 protein affects the susceptibility to sodium arsenite] affects the reaction [[CSF1R protein co-treated with TNFSF11 protein] results in increased osteoclast differentiation], in Bone Marrow, Macrophages, Cells, Cultured (PMID 30742845)
- [NFE2L2 protein affects the susceptibility to sodium arsenite] affects the reaction [[CSF1R protein co-treated with TNFSF11 protein] results in increased osteoclast differentiation], in RAW 264.7 Cells (PMID 30742845)
- SB 203580 affects the reaction [NFE2L2 protein affects the reaction [sodium arsenite promotes the reaction [[CSF1R protein co-treated with TNFSF11 protein] results in increased osteoclast differentiation]]], in RAW 264.7 Cells (PMID 30742845)
- SB 203580 affects the reaction [NFE2L2 protein affects the reaction [sodium arsenite promotes the reaction [[CSF1R protein co-treated with TNFSF11 protein] results in increased osteoclast differentiation]]], in Bone Marrow, Macrophages, Cells, Cultured (PMID 30742845)
- SB 203580 affects the reaction [[NFE2L2 protein affects the susceptibility to sodium arsenite] affects the reaction [[CSF1R protein co-treated with TNFSF11 protein] results in increased osteoclast differentiation]], in RAW 264.7 Cells (PMID 30742845)
- SB 203580 affects the reaction [[NFE2L2 protein affects the susceptibility to sodium arsenite] affects the reaction [[CSF1R protein co-treated with TNFSF11 protein] results in increased osteoclast differentiation]], in Bone Marrow, Macrophages, Cells, Cultured (PMID 30742845)
- SB 203580 inhibits the reaction [sodium arsenite promotes the reaction [[CSF1R protein co-treated with TNFSF11 protein] results in increased osteoclast differentiation]], in RAW 264.7 Cells (PMID 30742845)
- SB 203580 inhibits the reaction [sodium arsenite promotes the reaction [[CSF1R protein co-treated with TNFSF11 protein] results in increased osteoclast differentiation]], in Bone Marrow, Macrophages, Cells, Cultured (PMID 30742845)
- sodium arsenite affects the reaction [NFE2L2 protein affects the reaction [[CSF1R protein co-treated with TNFSF11 protein] results in increased osteoclast differentiation]], in Bone Marrow, Macrophages, Cells, Cultured (PMID 30742845)
- [sodium arsenite co-treated with CSF1R protein co-treated with TNFSF11 protein] results in increased osteoclast differentiation, in RAW 264.7 Cells (PMID 30742845)
- sodium arsenite promotes the reaction [[CSF1R protein co-treated with TNFSF11 protein] results in increased osteoclast differentiation], in Bone Marrow, Macrophages, Cells, Cultured (PMID 30742845)
- sodium arsenite promotes the reaction [[CSF1R protein co-treated with TNFSF11 protein] results in increased osteoclast differentiation], in RAW 264.7 Cells (PMID 30742845)
- sodium arsenite results in increased ovarian follicle atresia, in Ovary, Ovarian Follicle (PMID 39490100)
- [[sodium arsenite results in increased abundance of Arsenic] which results in increased P-body assembly] which results in increased P-body, in Microglia, Cell Line (PMID 34952004)
- [[sodium arsenite results in increased abundance of Arsenic] which results in increased P-body assembly] which results in increased P-body, in Microglia (PMID 34952004)
- TNRC6A protein affects the reaction [[[sodium arsenite results in increased abundance of Arsenic] which results in increased P-body assembly] which results in increased P-body], in Microglia, Cell Line (PMID 34952004)
- [sodium arsenite results in increased abundance of Arsenic] which results in increased P-body assembly, in Microglia, Cell Line (PMID 34952004)
- [sodium arsenite results in increased abundance of Arsenic] which results in increased P-body assembly, in Microglia (PMID 34952004)
- [sodium arsenite results in increased abundance of Arsenic] which results in increased phagocytosis, in Brain, Microglia (PMID 35777461)
- Minocycline affects the reaction [[sodium arsenite results in increased abundance of Arsenic] which results in increased phagocytosis, engulfment], in Brain, Microglia (PMID 35351628)
- [sodium arsenite results in increased abundance of Arsenic] which results in increased phagocytosis, engulfment, in Brain, Microglia (PMID 35351628)
- Plant Extracts inhibits the reaction [[sodium arsenite results in increased abundance of Arsenic Trioxide] which results in increased phosphoenolpyruvate carboxykinase activity], in Liver (PMID 32226249)
- [sodium arsenite results in increased abundance of Arsenic] which results in increased phosphoenolpyruvate carboxykinase activity, in Liver (PMID 32226249)
- sodium arsenite results in decreased phospholipid homeostasis, in Serum (PMID 31532247)
- sodium arsenite results in decreased phospholipid homeostasis, in Liver (PMID 31532247)
- [sodium arsenite results in decreased phospholipid homeostasis] which results in increased abundance of Phospholipids, in Serum (PMID 31532247)
- [sodium arsenite results in decreased phospholipid homeostasis] which results in increased abundance of Phospholipids, in Liver (PMID 31532247)
- [sodium arsenite results in increased abundance of Arsenic] which results in decreased plasma membrane organization, in Leydig Cells, Cell Line (PMID 35714946)
- [sodium arsenite results in increased abundance of Arsenic] which results in decreased plasma membrane organization, in Sertoli Cells, Cell Line (PMID 35714946)
- sodium arsenite results in increased positive regulation of adipose tissue development, in Embryo, Mammalian, Adipose Tissue, White (PMID 38368966)
- sodium arsenite results in increased positive regulation of amino acid metabolic process, in Testis (PMID 38685555)
- sodium arsenite results in increased positive regulation of angiogenesis, in Skin, Blood Vessels (PMID 35364107)
- 2-(4-morpholinyl)-8-phenyl-4H-1-benzopyran-4-one promotes the reaction [sodium arsenite affects positive regulation of apoptotic process], in Embryonic Stem Cells, Cell Line (PMID 23143138)
- 4(2'-aminoethyl)amino-1,8-dimethylimidazo(1,2-a)quinoxaline promotes the reaction [sodium arsenite affects positive regulation of apoptotic process], in Embryonic Stem Cells, Cell Line (PMID 23143138)
- acetyl-leucyl-glutamyl-histidyl-aspartal inhibits the reaction [sodium arsenite affects positive regulation of apoptotic process], in Embryonic Stem Cells, Cell Line (PMID 23143138)
- [[CPEB4 gene mutant form co-treated with CPEB2 gene mutant form] affects the susceptibility to sodium arsenite] which results in increased positive regulation of apoptotic process, in Embryo, Mammalian, Fibroblasts (PMID 25237887)
- [CPEB4 gene mutant form co-treated with CPEB2 gene mutant form] promotes the reaction [sodium arsenite results in increased positive regulation of apoptotic process], in Embryo, Mammalian, Fibroblasts (PMID 25237887)
- epigallocatechin gallate inhibits the reaction [sodium arsenite results in increased positive regulation of apoptotic process], in Thymus Gland, Thymocytes (PMID 28365685)
- IL6 protein affects the reaction [sodium arsenite affects positive regulation of apoptotic process], in Embryonic Stem Cells, Cell Line (PMID 23143138)
- NCL protein promotes the reaction [sodium arsenite results in increased positive regulation of apoptotic process], in Epidermal Cells, Cell Line (PMID 25561743)
- NCL protein promotes the reaction [sodium arsenite results in increased positive regulation of apoptotic process], in 3T3 Cells (PMID 25561743)
- NFE2L1 protein alternative form inhibits the reaction [sodium arsenite results in increased positive regulation of apoptotic process], in Insulin-Secreting Cells, Cell Line, Tumor (PMID 28549828)
- SOD2 protein inhibits the reaction [sodium arsenite results in increased positive regulation of apoptotic process], in Epidermal Cells, Cell Line (PMID 25561743)
- sodium arsenite affects positive regulation of apoptotic process, in Embryonic Stem Cells, Cell Line (PMID 23143138)
- sodium arsenite affects positive regulation of apoptotic process, in Blood Vessels, Endothelial Cells, Cell Line (PMID 16338954)
- sodium arsenite affects positive regulation of apoptotic process, in Brain, Neurons, Cells, Cultured (PMID 20477944)
- sodium arsenite promotes the reaction [BBC3 protein affects positive regulation of apoptotic process], in Brain, Neurons, Cells, Cultured (PMID 20477944)
- sodium arsenite results in increased positive regulation of apoptotic process, in Insulin-Secreting Cells, Cell Line, Tumor (PMID 28549828)
- sodium arsenite results in increased positive regulation of apoptotic process, in Thymus Gland, Thymocytes (PMID 28365685)
- sodium arsenite results in increased positive regulation of apoptotic process, in Embryo, Mammalian, Fibroblasts, Cells, Cultured (PMID 29944914)
- sodium arsenite results in increased positive regulation of apoptotic process, in Epidermal Cells, Cell Line (PMID 25561743)
- sodium arsenite results in increased positive regulation of apoptotic process, in 3T3 Cells (PMID 25561743)
- sodium arsenite results in increased positive regulation of apoptotic process, in Aorta, Thoracic, Endothelium (PMID 38101599)
- sodium arsenite results in increased positive regulation of apoptotic process, in Ileum (PMID 38906090)
- sodium arsenite results in increased positive regulation of apoptotic process, in Ovary, Ovarian Follicle, Granulosa Cells (PMID 39490100)
- sodium arsenite results in increased positive regulation of apoptotic process, in Testis, Seminiferous Tubules, Leydig Cells (PMID 38685555)
- STAT3 protein affects the reaction [sodium arsenite affects positive regulation of apoptotic process], in Embryonic Stem Cells, Cell Line (PMID 23143138)
- TRP53 gene mutant form promotes the reaction [sodium arsenite results in increased positive regulation of apoptotic process], in Embryo, Mammalian, Fibroblasts, Cells, Cultured (PMID 29944914)
- TRP73 protein affects the reaction [sodium arsenite affects positive regulation of apoptotic process], in Brain, Neurons, Cells, Cultured (PMID 20477944)
- TRP73 protein affects the reaction [sodium arsenite promotes the reaction [BBC3 protein affects positive regulation of apoptotic process]], in Brain, Neurons, Cells, Cultured (PMID 20477944)
- U 0126 promotes the reaction [sodium arsenite affects positive regulation of apoptotic process], in Embryonic Stem Cells, Cell Line (PMID 23143138)
- sodium arsenite affects positive regulation of arachidonic acid secretion, in Connective Tissue Cells, Cell Line (PMID 8836877)
- Tetradecanoylphorbol Acetate inhibits the reaction [sodium arsenite affects positive regulation of arachidonic acid secretion], in Connective Tissue Cells, Cell Line (PMID 8836877)
- sodium arsenite results in increased positive regulation of astrocyte activation, in Brain, Cerebral Cortex, Hippocampus (PMID 38148432)
- 2-tert-butylhydroquinone inhibits the reaction [sodium arsenite results in increased positive regulation of autophagosome assembly], in Kidney, Cell Line (PMID 23589329)
- ATG7 gene mutant form inhibits the reaction [sodium arsenite results in increased positive regulation of autophagosome assembly], in Embryo, Mammalian, Fibroblasts, Autophagosomes (PMID 26483381)
- sodium arsenite results in increased positive regulation of autophagosome assembly, in Kidney, Cell Line (PMID 23589329)
- sodium arsenite results in increased positive regulation of autophagosome assembly, in Embryo, Mammalian, Fibroblasts, Autophagosomes (PMID 26483381)
- sodium arsenite results in increased positive regulation of autophagosome assembly, in Embryo, Mammalian, Brain, Neural Tube (PMID 38387523)
- sulforaphane inhibits the reaction [sodium arsenite results in increased positive regulation of autophagosome assembly], in Kidney, Cell Line (PMID 23589329)
- 2-tert-butylhydroquinone inhibits the reaction [sodium arsenite results in decreased positive regulation of autophagosome maturation], in NIH 3T3 Cells (PMID 23589329)
- sodium arsenite results in decreased positive regulation of autophagosome maturation, in NIH 3T3 Cells (PMID 23589329)
- sulforaphane inhibits the reaction [sodium arsenite results in decreased positive regulation of autophagosome maturation], in NIH 3T3 Cells (PMID 23589329)
- Curcumin promotes the reaction [sodium arsenite results in increased positive regulation of autophagy], in Lung (PMID 38141737)
- sodium arsenite results in increased positive regulation of autophagy, in Kidney (PMID 38579892)
- sodium arsenite results in increased positive regulation of autophagy, in Embryo, Mammalian, Brain, Neural Tube (PMID 38387523)
- sodium arsenite results in increased positive regulation of autophagy, in Lung (PMID 38141737)
- Acetylcysteine inhibits the reaction [[sodium arsenite co-treated with IFNG protein] affects positive regulation of cell death], in Microvessels, Endothelial Cells, Cell Line (PMID 7743356)
- Acetylcysteine inhibits the reaction [[sodium arsenite co-treated with TNF protein] affects positive regulation of cell death], in Microvessels, Endothelial Cells, Cell Line (PMID 7743356)
- Dithiothreitol inhibits the reaction [[sodium arsenite co-treated with IFNG protein] affects positive regulation of cell death], in Microvessels, Endothelial Cells, Cell Line (PMID 7743356)
- Dithiothreitol inhibits the reaction [[sodium arsenite co-treated with TNF protein] affects positive regulation of cell death], in Microvessels, Endothelial Cells, Cell Line (PMID 7743356)
- [sodium arsenite co-treated with IFNG protein] affects positive regulation of cell death, in Microvessels, Endothelial Cells, Cell Line (PMID 7743356)
- [sodium arsenite co-treated with TNF protein] affects positive regulation of cell death, in Microvessels, Endothelial Cells, Cell Line (PMID 7743356)
- sodium arsenite results in increased positive regulation of cell death, in Insulin-Secreting Cells (PMID 25367288)
- sodium arsenite results in increased positive regulation of cell death, in Leydig Cells, Cell Line, Tumor (PMID 28414027)
- sodium arsenite results in increased positive regulation of cell migration, in Skin, Keratinocytes (PMID 35364107)
- sodium arsenite affects positive regulation of cell population proliferation, in Spleen, Lymphocytes, Cells, Cultured (PMID 24218229)
- sodium arsenite inhibits the reaction [Amino Acids, Peptides, and Proteins affects positive regulation of cell population proliferation], in T-Lymphocytes, Cells, Cultured (PMID 17009048)
- sodium arsenite inhibits the reaction [PDK4 gene mutant form results in increased positive regulation of cell population proliferation], in Liver (PMID 28003426)
- sodium arsenite results in decreased positive regulation of cell population proliferation, in B-Lymphocytes, Cell Line, Tumor (PMID 25787150)
- sodium arsenite results in decreased positive regulation of cell population proliferation, in Keratinocytes, Cells, Cultured (PMID 28237621)
- sodium arsenite results in decreased positive regulation of cell population proliferation, in Liver (PMID 28003426)
- sodium arsenite results in increased positive regulation of cell population proliferation, in Epidermis (PMID 28125038)
- sodium arsenite results in increased positive regulation of cellular extravasation, in Skin, Leukocytes (PMID 35364107)
- Curcumin inhibits the reaction [sodium arsenite affects positive regulation of cellular response to oxidative stress], in Liver (PMID 23871787)
- Curcumin inhibits the reaction [sodium arsenite affects positive regulation of cellular response to oxidative stress], in Blood (PMID 23871787)
- sodium arsenite affects positive regulation of cellular response to oxidative stress, in Liver (PMID 23871787)
- sodium arsenite affects positive regulation of cellular response to oxidative stress, in Blood (PMID 23871787)
- [sodium arsenite co-treated with Cadmium Chloride co-treated with lead acetate] results in increased positive regulation of cellular senescence, in 3T3 Cells (PMID 24782466)
- sodium arsenite results in increased positive regulation of cellular senescence, in B-Lymphocytes, Cell Line, Tumor (PMID 25787150)
- sodium arsenite results in increased positive regulation of cell volume, in Hepatocytes (PMID 37505544)
- sodium arsenite results in increased positive regulation of cholesterol biosynthetic process, in Blood, Serum (PMID 38906090)
- Melatonin inhibits the reaction [sodium arsenite results in increased positive regulation of epithelial to mesenchymal transition], in Thymus Gland (PMID 39096306)
- sodium arsenite results in increased positive regulation of epithelial to mesenchymal transition, in Thymus Gland (PMID 39096306)
- sodium arsenite results in increased positive regulation of ERK1 and ERK2 cascade, in Lung (PMID 28843991)
- sodium arsenite results in increased positive regulation of fatty acid metabolic process, in Testis (PMID 38685555)
- CHAC1 protein promotes the reaction [sodium arsenite results in increased positive regulation of ferroptosis], in Pancreas, Cell Line, Tumor, Embryo, Mammalian, Cell Line, Transformed (PMID 39667319)
- METTL3 protein inhibits the reaction [sodium arsenite results in increased positive regulation of ferroptosis], in Pancreas, Cell Line, Tumor, Embryo, Mammalian, Cell Line, Transformed (PMID 39667319)
- sodium arsenite results in increased positive regulation of ferroptosis, in Placenta (PMID 39414034)
- sodium arsenite results in increased positive regulation of ferroptosis, in Pancreas, Cell Line, Tumor, Embryo, Mammalian, Cell Line, Transformed (PMID 39667319)
- sodium arsenite results in increased positive regulation of glucagon secretion, in Blood, Serum (PMID 38368966)
- sodium arsenite results in decreased positive regulation of gluconeogenesis, in Hepatocytes, Cells, Cultured (PMID 25610880)
- sodium arsenite results in increased positive regulation of gluconeogenesis, in Liver (PMID 25367288)
- sodium arsenite results in increased positive regulation of glucose import, in Liver (PMID 25367288)
- sodium arsenite results in increased positive regulation of glucose import, in Muscle, Skeletal (PMID 31170414)
- Plant Extracts inhibits the reaction [sodium arsenite results in decreased positive regulation of glutathione peroxidase activity], in Liver (PMID 24478546)
- sodium arsenite results in decreased positive regulation of glutathione peroxidase activity, in Liver (PMID 24478546)
- sodium arsenite results in decreased positive regulation of glutathione peroxidase activity, in Lung (PMID 28843991)
- Quercetin inhibits the reaction [sodium arsenite results in decreased positive regulation of histone H3-K9 dimethylation], in Leydig Cells, Cell Line, Tumor (PMID 28414027)
- sodium arsenite results in decreased positive regulation of histone H3-K9 dimethylation, in Leydig Cells, Cell Line, Tumor (PMID 28414027)
- Quercetin inhibits the reaction [sodium arsenite results in decreased positive regulation of histone H3-K9 trimethylation], in Leydig Cells, Cell Line, Tumor (PMID 28414027)
- sodium arsenite results in decreased positive regulation of histone H3-K9 trimethylation, in Leydig Cells, Cell Line, Tumor (PMID 28414027)
- sodium arsenite results in increased positive regulation of histone modification, in Lung, Epithelial Cells, Cell Line, Fibroblasts (PMID 37742376)
- Cyclosporine promotes the reaction [sodium arsenite results in increased positive regulation of hydrogen peroxide biosynthetic process], in Liver (PMID 38653026)
- sodium arsenite results in increased positive regulation of hydrogen peroxide biosynthetic process, in Embryo, Mammalian, Brain, Neural Tube (PMID 38387523)
- sodium arsenite results in increased positive regulation of hydrogen peroxide biosynthetic process, in Liver (PMID 38653026)
- Plant Extracts inhibits the reaction [sodium arsenite results in increased positive regulation of I-kappaB phosphorylation], in Liver (PMID 27723467)
- sodium arsenite results in increased positive regulation of I-kappaB phosphorylation, in Liver (PMID 27723467)
- [sodium arsenite co-treated with Cadmium Chloride co-treated with lead nitrate co-treated with Mercuric Chloride co-treated with chromium trioxide co-treated with chromium trioxide co-treated with manganese chloride co-treated with ferric chloride] results in increased positive regulation of inflammatory response, in Liver (PMID 39414706)
- sodium arsenite results in increased positive regulation of inflammatory response, in Lung (PMID 26735578)
- sodium arsenite results in increased positive regulation of inflammatory response, in Embryo, Mammalian, Adipose Tissue, White (PMID 38368966)
- sodium arsenite results in increased positive regulation of insulin secretion, in Blood, Serum (PMID 38368966)
- Plant Extracts inhibits the reaction [sodium arsenite results in increased positive regulation of intrinsic apoptotic signaling pathway by p53 class mediator], in Hepatocytes (PMID 27723467)
- sodium arsenite results in increased positive regulation of intrinsic apoptotic signaling pathway by p53 class mediator, in Hepatocytes (PMID 27723467)
- TRP53 protein promotes the reaction [sodium arsenite results in increased positive regulation of intrinsic apoptotic signaling pathway by p53 class mediator], in Hepatocytes, Cells, Cultured (PMID 27723467)
- sodium arsenite affects positive regulation of JNK cascade, in Aorta, Endothelial Cells, Cell Line (PMID 23603059)
- sodium arsenite promotes the reaction [Reactive Oxygen Species affects positive regulation of JNK cascade], in Aorta, Endothelial Cells, Cell Line (PMID 23603059)
- sodium arsenite results in increased positive regulation of JNK cascade, in Lung (PMID 28843991)
- sodium arsenite results in increased positive regulation of JNK cascade, in Embryo, Mammalian, Fibroblasts, Cells, Cultured (PMID 29944914)
- TRP53 gene mutant form promotes the reaction [sodium arsenite results in increased positive regulation of JNK cascade], in Embryo, Mammalian, Fibroblasts, Cells, Cultured (PMID 29944914)
